Organism: Homo sapiens
Source: DisGeNet, disease

Members (4):
1. DSG4, KRT81, KRT83, KRT86

Category: Monilethrix